Modeling of bone formation and resorption mediated by parathyroid hormone: response to estrogen/PTH therapy (CellML model, repository ModelEngineering/ExplorerSB)

Publication: PMID 12753937

This CellML model represents the second model from the published paper (eqs 38-40). This model builds on the core model (which describes changes in the concentration of PTH, the number of osteoclasts and the number of osteoblasts) by considering the effects of estrogen administration (for a period of 12 days in an interval of 28 days). The model runs in OpenCell to recreate the published results (figure 7a). The units are all dimensionless (in accordance with the published paper) and are therefore consistent. However a dimensionless time does mean that the model will not run in COR.
ABSTRACT: Bone, a major reservoir of body calcium, is under the hormonal control of the parathyroid hormone (PTH). Several aspects of its growth, turnover, and mechanism, occur in the absence of gonadal hormones. Sex steroids such as estrogen, nonetheless, play an important role in bone physiology, and are extremely essential to maintain bone balance in adults. In order to provide a basis for understanding the underlying mechanisms of bone remodeling as it is mediated by PTH, we propose here a mathematical model of the process. The nonlinear system model is then utilized to study the temporal effect of PTH as well as the action of estrogen replacement therapy on bone turnover. Analysis of the model is done on the assumption, supported by reported clinical evidence, that the process is characterized by highly diversified dynamics, which warrants the use of singular perturbation arguments. The model is shown to exhibit limit cycle behavior, which can develop into chaotic dynamics for certain ranges of the system's parametric values. Effects of estrogen and PTH administrations are then investigated by extending on the core model. Analysis of the model seems to indicate that the paradoxical observation that intermittent PTH administration causes net bone deposition while continuous administration causes net bone loss, and certain other reported phenomena may be attributed to the highly diversified dynamics which characterizes this nonlinear remodeling process.
The original paper reference is cited below:
Modeling of bone formation and resorption mediated by parathyroid hormone: response to estrogen/PTH therapy, Chontita Rattanakul, Yongwimon Lenbury, Nateetip Krishnamara, and David J. Wollkind, 2003,BioSystems, 70, 55-72. PubMed ID: 12753937

Component x
  values: x = 2
  d(x)/dtime = a1 / (k1 + y) - b1 * x
Component y
  values: y = 1
  d(y)/dtime = {epsilon * ((a2 + a3 * x) * y * z / (k2 + x^2) - b2 * y) if time >= 0 and time < 10000; epsilon * ((a2 + a3 * x) * y * z / (k2 + x^2) - (b2 * y + kc * y)) if time >= 10000 and time < 27280; epsilon * ((a2 + a3 * x) * y * z / (k2 + x^2) - b2 * y) if time >= 27280 and time < 50320; epsilon * ((a2 + a3 * x) * y * z / (k2 + x^2) - (b2 * y + kc * y)) if time >= 50320 and time < 67600; epsilon * ((a2 + a3 * x) * y * z / (k2 + x^2) - b2 * y) if time >= 67600 and time < 90640; epsilon * ((a2 + a3 * x) * y * z / (k2 + x^2) - (b2 * y + kc * y)) if time >= 90640 and time < 107920}
Component z
  values: z = 0.15
  d(z)/dtime = epsilon * delta * (a4 * x - (a5 * x * z / (k3 + x) + b3 * z))
Component model_parameters
  values: epsilon = 0.1, delta = 0.9, a1 = 0.05, a2 = 0.009, a3 = 0.675, a4 = 0.01, a5 = 0.005, b1 = 0.1, b2 = 0.3, b3 = 0.01, k1 = 0.1, k2 = 0.5, k3 = 0.025, kc = 0.2